Caspofungin
KEGG drug group DG00636

Members:
  D07626  Caspofungin (INN)
  D02501  Caspofungin acetate (JAN/USAN)  <JP/US>

Comment:
  ATC code: J02AX04
